DPYSL3: pathway-derived functional interactions
Reactome functional interaction network. Organism: Homo sapiens.

DPYSL3 is acted on by [catalysis, same complex, shared input] CDK5, CDK5R1, FES, FYN, NRP1, PLXNA1, PLXNA2, PLXNA3, PLXNA4, SEMA3A.
DPYSL3 is acted on by [catalysis] GSK3B.
DPYSL3 is acted on by [expression control] FOS, JUN.